Possible Homo sapiens genes, matched automatically to the figure's text: IFRD1, RUNX2, INHBA, S1PR1, JAK1, RBL2, THBS1, CCND2, IPO4, PXDN, BNIP2, CCNE1, UGT8, AURKB, NCOA3, E2F1, E2F3, PPARA, RAN, TP63, MOV10, TNFSF12, CDK7

Caption: Effect of miRNAs on cell cycle, proliferation, and differentiation. Selected miRNAs that are differentially expressed in cis-platin resistant cells were used to generate networks using Ingenuity Pathway Analysis (IPA) software. miRNAs shown in green are down-regulated and those in red were up-regulated. The genes connected with dotted lines were those affected indirectly, and the ones connected with solid lines are the ones affected directly.
Paper: MicroRNA signature of cis-platin resistant vs. cis-platin sensitive ovarian cancer cell lines. Smriti Kumar, et al. J Ovarian Res. 2011;4:17-17. PMC3205057, F8
Pathway figure: Effect of miRNAs on cell cycle, proliferation, and differentiation
